Organism: Staphylococcus aureus (strain NCTC 8325 / PS 47)

Member: Phosphate acyltransferase, gene plsX (SAOUHSC_01197), UniProt Q2FZ55, EC 2.3.1.274
  a fatty acyl-[ACP] + phosphate = an acyl phosphate + holo-[ACP] [RHEA:42292]
  Location: Cytoplasm
  Function: Catalyzes the reversible formation of acyl-phosphate (acyl-PO(4)) from acyl-[acyl-carrier-protein] (acyl-ACP). This enzyme utilizes acyl-ACP as fatty acyl donor, but not acyl-CoA.
  Evidence for the pathway: by sequence model
Member: Glycerol-3-phosphate acyltransferase, gene plsY (SAOUHSC_01350), UniProt Q2FYS6, EC 2.3.1.275
  an acyl phosphate + sn-glycerol 3-phosphate = a 1-acyl-sn-glycero-3-phosphate + phosphate [RHEA:34075]
  Location: Cell membrane; Multi-pass membrane protein
  Function: Catalyzes the transfer of an acyl group from acyl-phosphate (acyl-PO(4)) to glycerol-3-phosphate (G3P) to form lysophosphatidic acid (LPA). This enzyme utilizes acyl-phosphate as fatty acyl donor, but not acyl-CoA or acyl-ACP.
  Evidence for the pathway: by sequence model

Pathway: phospholipid metabolism (lipid metabolism) in Staphylococcus aureus (strain NCTC 8325 / PS 47).
